Organism: Staphylococcus haemolyticus (strain JCSC1435)

Sub-pathway: L-glutamate from N-formimidoyl-L-glutamate (hydrolase route)
Step 1 of 1: Formimidoylglutamase, gene hutG (SH0723), UniProt Q4L8J3, EC 3.5.3.8
  N-formimidoyl-L-glutamate + H2O = formamide + L-glutamate [RHEA:22492]
  Cofactors: Mn(2+)
  Evidence for the pathway: by sequence model

Pathway: L-histidine degradation into L-glutamate (amino-acid degradation) in Staphylococcus haemolyticus (strain JCSC1435).
